AP1S1
Organism: Homo sapiens
Identifier: P61966
Protein name: AP-1 complex subunit sigma-1A

Regulation collected from pathway and interaction resources:
Binding partners, no direction known: AP1G1 [HINT, HPRD, SPIKE; PMID 15469849, 9733768, 16189514]; AP1G2 [HPRD, SPIKE; PMID 9733768, 16713569]; AP1M2 [HPRD, SPIKE; PMID 10535737, 16189514]

Intercellular roles and location: intracellular